A KEGG ortholog group

[Pathways]
Spliceosome (map03040)

[Functional classification]
KEGG Orthology (KO) > Brite Hierarchies > Protein families: genetic information processing > Spliceosome
Spliceosome > Complex A > U2 snRNP components > U2 snRNP specific factors
Spliceosome > Complex B > U2 snRNP components > U2 snRNP specific factors
Spliceosome > Complex C > U2 snRNP components > U2 SnRNP specific factors

This ortholog is pre-mRNA branch site protein p14.
KEGG ortholog K12833
Symbol: SF3B14

[Genes in model organisms]
Homo sapiens (human): SF3B6
Mus musculus (house mouse): Sf3b6
Drosophila melanogaster (fruit fly): Sf3b6
Caenorhabditis elegans (nematode): sftb-6
Arabidopsis thaliana (thale cress): AT2G14870, AT5G12190
Rattus norvegicus (rat): Sf3b6
Danio rerio (zebrafish): sf3b6
Schizosaccharomyces pombe (fission yeast): sap14
Oryza sativa japonica (Japanese rice): 4334543

[References]
Will CL et al. The human 18S U11/U12 snRNP contains a set of novel proteins not found in the U2-dependent spliceosome. RNA 10:929-41 (2004) doi:10.1261/rna.7320604
